Pathway figure: Radiation-Induced Bystander Effects via MAPK/NFKB Signaling Pathway
Paper: Astragalus Polysaccharide Inhibits Ionizing Radiation-Induced Bystander Effects by Regulating MAPK/NF-κB Signaling Pathway in Bone Mesenchymal Stem Cells (BMSCs). Liying Zhang, et al. Med Sci Monit. 2018;24:4649-4658. PMC6069470, F6
Automatic matches of the figure's words to Homo sapiens gene names (unchecked): AIMP2, TGFB1, TGFB2, TGFB3, KLK3, SH2B2, EPHB2, MAPK1, MAPK3, MAPK8, MAPK9, MAPK10, CRK, MAPK14, GRAP2, AHSA1, POLDIP2, MAPK11, MAPK12, MAPK13, NFKB1, PTGS2

Caption: A model of RIBE in this study. In summary, the ROS delivered from irradiated cells and bystander cells can inhibit cell growth, induce DNA DSB, and cause genomic instability. The activated MAPK/NF-κB pathways synergistically increase cellular injury. APS might block RIBE through regulating the MAPK/NF-κB pathway.
